MNXR192892: reaction in the MetaNetX namespace

Reaction: precolibactin 1491 + a holo [ClbO polyketide synthase] + CO2 = myristoyl-D-asparaginyl-butan-2-aminyl-malonyl-1-aminocyclopropane-1-carboxyl-acetate + myristoyl-D-asparaginyl-butan-2-aminyl-malonyl-1-aminocyclopropane-1-carboxyl-acetyl-aminomethyl-1,3-thiazole-4-carboxy-2-(aminomethyl)-1,3-thiazole-4-carboxyl-glycyl-[ClbO polyketide synthase] + 2 H(+)
Mass and charge balanced.

The same reaction in each source database:
- MetaCyc RXN-21131: myristoyl-D-asparaginyl-butan-2-aminyl-malonyl-1-aminocyclopropane-1-carboxyl-acetate + myristoyl-D-asparaginyl-butan-2-aminyl-malonyl-1-aminocyclopropane-1-carboxyl-acetyl-aminomethyl-1,3-thiazole-4-carboxy-2-(aminomethyl)-1,3-thiazole-4-carboxyl-glycyl-[ClbO polyketide synthase] + 2 H+ => precolibactin 1491 + CO2 + a holo [ClbO polyketide synthase]
